Pathway figure: Toll-like receptor (TLR) 4 signaling pathway
Paper: The Cancer Prevention, Anti-Inflammatory and Anti-Oxidation of Bioactive Phytochemicals Targeting the TLR4 Signaling Pathway. Chung-Yi Chen, et al. Int J Mol Sci. 2018 Sep;19(9):2729. PMC6164406, Figure 1
Automatic matches of the figure's words to Homo sapiens gene names (unchecked): TLR4, MYD88, TIRAP, TRAF6, TRAF3, MKKS, IRF3

Caption: Toll-like receptor (TLR) 4 signaling pathway. LPS binding to MD-2 promotes dimerization of TLR4/MD-2 (red arrow) and actives MyD88 (MyD88-dependent pathway) or TRIF (MyD88-independent pathway) signaling pathways (black arrow).
